Pathway figure: Essence of retrograde signaling in model organisms
Paper: Genome Barriers between Nuclei and Mitochondria Exemplified by Cytoplasmic Male Sterility. Sota Fujii, et al. Plant Cell Physiol. 2008 Oct;49(10):1484-1494. PMC2566927, Fig. 2
Automatic matches of the figure's words to Homo sapiens gene names (unchecked): CDK2, MKS1, AAMP

Caption: Essence of retrograde signaling in model organisms. Proteins that positively regulate retrograde signaling are shown in white boxes, whereas genes or proteins that are negatively involved in the signaling are indicated with black boxes. (A) Yeast RTG-dependent signaling pathway. BMH1/2 are 14-3-3 proteins that bind to MKS1 when RTG signaling is inactive (Liu et al. ). The figure was modified from Butow and Avadhani (). (B) Retrograde signaling pathways involved in G1 phase to S phase cell-cycle transition of Drosophila compound eye development. ASK1 is a mitogen-activated protein kinase, JNK is a stress-responsive kinase and Foxo is a forkhead transcription factor involved in the positive regulation of p27. The figure was modified from Owusu-Ansah et al. (). (C) Arabidopsis plastid-signaling mediated by GUN1. ABI4 is an Apetalla2 transcription factor that suppresses the mRNA expression of Light Harvesting Chlorophyll a/b Binding (LHCB) protein encoding gene (Koussevitzky et al. ). The figure was modified from Woodson and Chory (). (D) How about CMS? X could be a gene ectopically overdriven in CMS background like yeast CIT2, where MCAG may be the factor that starts the retrograde signaling. X may represent homeobox genes that changed expression in alloplasmic CMS plants, or AOX genes that showed abnormal up-regulation in rice CMS plant (Fujii et al. ). Y is possibly important for normal plant male development like Drosophila CycE, where it is presumed to be suppressed by the presence of MCAG.
